Pathway figure: Canonical PINK1/PARKIN pathway
Paper: PINK1/PARKIN signalling in neurodegeneration and neuroinflammation. Peter M. J. Quinn, et al. Acta Neuropathol Commun. 2020;8:189. PMC7654589, F2
Text mining of the figure suggests these Homo sapiens genes: PINK1, PARL, VCP
Text mining of the figure suggests these Mus musculus genes: Pink1, Parl, Vcp

Caption: The canonical PINK1/PARKIN pathway. a and b In healthy mitochondria, PINK1 is constitutively imported via translocase of the outer membrane (TOM)/translocase of the inner membrane (TIM)23 complexes to the inner mitochondrial membrane (IMM), cleaved by two proteases (mitochondrial processing peptidase (MPP) and presenilin-associated rhomboid-like (PARL)) and retro-translocated to the cytosol. Cleaved PINK1 is then degraded by the ubiquitin/proteasome system. While Parkin remains inactive in the cytosol. (a and c) PINK1 is also present at the mitochondria-endoplasmic reticulum (ER) interface, where it interacts with the endoplasmic-reticulum-associated protein degradation (ERAD) machinery. At the ER, PINK1 degradation by the proteasome is controlled by the ERAD E3 ubiquitin ligases HRD1 and gp78 and by the ERAD-associated proteins VCP, UFD1, andUFD2A
